Cntn1-Nrcam-Ptprb complex
Organism: Mus musculus
Source: CORUM 5.0

Subunits:
1. Cntn1
2. Nrcam
3. Ptprb